Reaction: an oligomer of galactosamine = Poly(D-galactosamine) + H2O
Not balanced or not checked.
Compounds:
- an oligomer of galactosamine (MNXM20068; metacycM:Oligomers-Of-Galactosamines)
- Poly(D-galactosamine) (MNXM740117; seedM:cpd12266)
- H2O (WATER; mnx:WATER), H2O, charge 0, SMILES [H]O[H]

The same reaction in each source database:
- ModelSEED: H2O + Poly(D-galactosamine) = Oligomers-Of-Galactosamines

Names: endogalactosaminidase
EC numbers: 3.2.1.109 (endogalactosaminidase)
Source identifiers: ModelSEED rxn48108
MetaNetX MNXR187816
